Pathway figure: Analysis of differentially expressed genes of phenylpropanoid and flavonoid biosynthesis pathway in grape sample (a)
Paper: Integrated transcriptomic and Metabolomic insights into the dynamic changes in gene expression and secondary metabolites in gibberellin-treated grape berries. Zhili Xun, et al. Food Chem (Oxf). 2026 Jun;12(NA). PMC13054437, F5

Caption: Analysis of differentially expressed genes of phenylpropanoid and flavonoid biosynthesis pathway in grape sample (a). The contents of total phenols, flavonoids and anthocyanins in grape samples under different treatments were detected, and the activities of key enzymes PAL, UFGT, DFR and ANS were analyzed (b). *: p < 0.05; **: p < 0.01
